Asn(-b1)GlcNAc(4-b1)GlcNAc(4-b1)Man[(6-a1)Man[(6-a1)Man(2-a1)Man](3-a1)Man(2-a1)Man](3-a1)Man(2-a1)Man(2-a1)Man(3-a1)Glc(3-a1)Glc(2-a1)Glc (cpd30168) in ModelSEED biochemistry

Formed in:
- protein-linked asparagine residue (N-glycosylation site) + PP-Dol(-a1)GlcNAc(4-b1)GlcNAc(4-b1)Man[(6-a1)Man[(6-a1)Man(2-a1)Man](3-a1)Man(2-a1)Man](3-a1)Man(2-a1)Man(2-a1)Man(3-a1)Glc(3-a1)Glc(2-a1)Glc <=> 3 H+ + Dolichyl diphosphate + Asn(-b1)GlcNAc(4-b1)GlcNAc(4-b1)Man[(6-a1)Man[(6-a1)Man(2-a1)Man](3-a1)Man(2-a1)Man](3-a1)Man(2-a1)Man(2-a1)Man(3-a1)Glc(3-a1)Glc(2-a1)Glc (rxn35286)
Consumed in:
- H2O + Asn(-b1)GlcNAc(4-b1)GlcNAc(4-b1)Man[(6-a1)Man[(6-a1)Man(2-a1)Man](3-a1)Man(2-a1)Man](3-a1)Man(2-a1)Man(2-a1)Man(3-a1)Glc(3-a1)Glc(2-a1)Glc <=> alpha-D-Glucose + Asn(-b1)GlcNAc(4-b1)GlcNAc(4-b1)Man[(6-a1)Man[(6-a1)Man(2-a1)Man](3-a1)Man(2-a1)Man](3-a1)Man(2-a1)Man(2-a1)Man(3-a1)Glc(3-a1)Glc (rxn35301)
- H2O + Asn(-b1)GlcNAc(4-b1)GlcNAc(4-b1)Man[(6-a1)Man[(6-a1)Man(2-a1)Man](3-a1)Man(2-a1)Man](3-a1)Man(2-a1)Man(2-a1)Man(3-a1)Glc(3-a1)Glc(2-a1)Glc <=> beta-D-Glucose + Asn(-b1)GlcNAc(4-b1)GlcNAc(4-b1)Man[(6-a1)Man[(6-a1)Man(2-a1)Man](3-a1)Man(2-a1)Man](3-a1)Man(2-a1)Man(2-a1)Man(3-a1)Glc(3-a1)Glc (rxn35302)